# ASCOM complex

Organism: Homo sapiens
Source: CORUM
Purification: anti bait coimmunoprecipitation; cosedimentation through density gradient
Reference: PMID 12482968

ASCOM exhibit very weak but specific H3-lysine 4 methylation activities in vitro, and transactivation by retinoic acid receptor appears to involve ligand-dependent recruitment of ASCOM and subsequent transient H3-lysine 4 methylation of the promoter region in vivo. Thus, ASCOM may represent a distinct coactivator complex of nuclear receptors. MALDI-TOF mass spectrometry analyses identified also ALR-2, the splicing isoform of ALR-1.

Subunits (7):
- ASH2L (ASH2 like, histone lysine methyltransferase complex subunit): Set1/Ash2 histone methyltransferase complex subunit ASH2
- KMT2C (lysine methyltransferase 2C): Histone-lysine N-methyltransferase 2C
- KMT2D (lysine methyltransferase 2D): Histone-lysine N-methyltransferase 2D
- NCOA6 (nuclear receptor coactivator 6): Nuclear receptor coactivator 6
- RBBP5 (RB binding protein 5, histone lysine methyltransferase complex subunit): Retinoblastoma-binding protein 5
- TUBA4A (tubulin alpha 4a): Tubulin alpha-4A chain
- TUBB (tubulin beta class I): Tubulin beta chain

Synonyms: ASC-2 complex
Functions: DNA binding; nucleus; DNA topological change; positive regulation of DNA-templated transcription; chromosome organization
